Anistreplase Action Pathway (new) (SMP0126638, PW128240)

Organism: Homo sapiens
Category: Metabolite Pathway / Drug Action

Proteins:
Coagulation factor VII (F7, P08709); Tissue factor (F3, P13726); Coagulation factor IX (F9, P00740); Prothrombin (F2, P00734); Coagulation factor VIII (F8, P00451); Coagulation factor V (F5, P12259); Coagulation factor X (F10, P00742); Plasminogen (PLG, P00747)

Compounds and other labels in the diagram:
Calcium

Description:
Anistreplase is a plasminogen activator created from recombinant human tissue, used in emergencies such as myocardial infarction and pulmonary emboli. It is administered intravenously and travels throughout the bloodstream to target blood clots by activating plasminogen. Anistreplase converts plasminogen to its active form plasmin by cleaving an arginine-valine bond, plasmin then acts on the fibrin matrix of the blood clot breaking it down into degradation products. Due to its anticoagulant and antiplatelet activity, avoid herbs and supplements with similar activity such as garlic, ginger, bilberry, danshen, piracetam and ginkgo biloba.

References:
PMID 2198125, PMID 2182238, PMID 6688357, PMID 2990550, PMID 14702039, PMID 2318848, PMID 3030813, PMID 14574404, PMID 6959130, PMID 6687940, PMID 6329734